cinnamyl anthranilate
Homo sapiens, Comparative Toxicogenomics Database, MeSH C007068

Cinnamyl anthranilate results in increased expression of mRNA:
- MMP9 (PMID 22952646)

Cinnamyl anthranilate results in increased expression of protein:
- MMP9 (PMID 22952646)

Interactions in context:
- cinnamyl anthranilate results in increased expression of and results in increased secretion of ENPP2 protein (PMID 22952646)
- KN 62 inhibits the reaction [cinnamyl anthranilate results in increased expression of ENPP2 protein] (PMID 22952646)
- [Testosterone co-treated with cinnamyl anthranilate] results in increased expression of ENPP2 protein (PMID 22952646)
